Cypridina luciferin (cpd01828) in ModelSEED biochemistry

formula C22H28N7O, charge 1, mass 406.0; SMILES CC[C@H](C)c1nc2c(CCC[NH+]=C(N)N)nc(-c3c[nH]c4ccccc34)cn2c1O; InChIKey AVNJFDTZJJNPKF-ZDUSSCGKSA-O

Synonyms: 1-(3-{6-(1H-indol-3-yl)-2-[(2S)-butan-2-yl]-3-oxo-3,7-dihydroimidazo[1,2-a]pyrazin-8-yl}propyl)guanidinium; Cypridina luciferin cation

KEGG C02825; MetaCyc CYPRIDINA-LUCIFERIN; ChEBI 58006

Consumed in:
- O2 + Cypridina luciferin <=> CO2 + Oxidized Cypridina luciferin + hn (rxn06571, EC 1.13.12.6)
- O2 + Cypridina luciferin <=> CO2 + hn (rxn47085, EC 1.13.12.6)
- O2 + Cypridina luciferin <=> CO2 + Oxidized Cypridina luciferin + Sulfur-Acceptors (rxn49505)